Secondary metabolite biosynthesis in Aspergillus terreus

Class: Secondary metabolite biosynthesis

Member: Arginine-containing cyclodipeptide synthase ateA, gene ateA, UniProt P9WEJ9, EC 6.3.2.-
  L-glutamyl-tRNA(Glu) + L-arginyl-tRNA(Arg) => cyclo(L-arginyl-L-glutamyl) + tRNA(Glu) + tRNA(Arg) + 2 H(+) [RHEA:80419] PMID:36702957
  Evidence for the pathway: experimental (PMID:36702957)
Member: N-methyltransferase benX, gene benX, UniProt P9WEU7, EC 2.1.1.-
  Function: N-methyltransferase; part of the gene cluster that mediates the biosynthesis of benzomalvin A and D, inhibitors of the substance P neuropeptide receptor NK1 (PubMed:28604695). The pathway begins with the loading of amino acid precursors onto the A domains of the non ribosomal peptide synthetases benY and benZ (PubMed:28604695). BenY and the A1 domain of benZ are loaded with anthranilate (Anth), while the A2 domain of benZ is loaded with phenylalanine (Phe) (PubMed:28604695). N-methylation of Phe by the methyltransferase benX may happen before loading of Phe onto benZ, after loading of Phe, or after dipeptide formation (PubMed:28604695). Condensation of Anth with the secondary amine of NmPhe or Phe is catalyzed by the C1 domain of benZ, forming a dipeptide intermediate (PubMed:28604695). This is followed by in trans condensation of the Anth-NmPhe dipeptide with Anth bound to the T domain of benY by the C2 domain of benZ to form the linear tripeptide Anth-NmPhe-Anth (PubMed:28604695). Cyclization and release of the tripeptide is then catalyzed by the C-terminal C domain of benY and the resulting 11-member macrocyclic intermediate is expected to spontaneously collapse to form the benzodiazepine core (PubMed:28604695). Benzomalvin A is in conformational equilibrium with its atropisomer, benzomalvin D (PubMed:28604695).
  Evidence for the pathway: experimental (PMID:28604695)
Member: Nonribisomal peptide synthetase benY, gene benY, UniProt P9WEU8, EC 6.3.1.-
  Function: Nonribisomal peptide synthetase; part of the gene cluster that mediates the biosynthesis of benzomalvin A and D, inhibitors of the substance P neuropeptide receptor NK1 (PubMed:28604695, PubMed:29533658). The pathway begins with the loading of amino acid precursors onto the A domains of the non ribosomal peptide synthetases benY and benZ (PubMed:28604695, PubMed:29533658). BenY and the A1 domain of benZ are loaded with anthranilate (Anth), while the A2 domain of benZ is loaded with phenylalanine (Phe) (PubMed:28604695, PubMed:29533658). N-methylation of Phe by the methyltransferase benX may happen before loading of Phe onto benZ, after loading of Phe, or after dipeptide formation (PubMed:28604695, PubMed:29533658). Condensation of Anth with the secondary amine of NmPhe or Phe is catalyzed by the C1 domain of benZ, forming a dipeptide intermediate (PubMed:28604695, PubMed:29533658). This is followed by in trans condensation of the Anth-NmPhe dipeptide with Anth bound to the T domain of benY by the C2 domain of benZ to form the linear tripeptide Anth-NmPhe-Anth (PubMed:28604695, PubMed:29533658). Cyclization and release of the tripeptide is then catalyzed by the C-terminal C domain of benY and the resulting 11-member macrocyclic intermediate is expected to spontaneously collapse to form the benzodiazepine core (PubMed:28604695, PubMed:29533658). Benzomalvin A is in conformational equilibrium with its atropisomer, benzomalvin D (PubMed:28604695, PubMed:29533658).
  Evidence for the pathway: experimental (PMID:28604695, PMID:29533658)
Member: Nonribisomal peptide synthetase benZ, gene benZ, UniProt P9WEU9, EC 6.3.1.-
  Function: Nonribisomal peptide synthetase; part of the gene cluster that mediates the biosynthesis of benzomalvin A and D, inhibitors of the substance P neuropeptide receptor NK1 (PubMed:28604695, PubMed:29533658). The pathway begins with the loading of amino acid precursors onto the A domains of the non ribosomal peptide synthetases benY and benZ (PubMed:28604695, PubMed:29533658). BenY and the A1 domain of benZ are loaded with anthranilate (Anth), while the A2 domain of benZ is loaded with phenylalanine (Phe) (PubMed:28604695, PubMed:29533658). N-methylation of Phe by the methyltransferase benX may happen before loading of Phe onto benZ, after loading of Phe, or after dipeptide formation (PubMed:28604695, PubMed:29533658). Condensation of Anth with the secondary amine of NmPhe or Phe is catalyzed by the C1 domain of benZ, forming a dipeptide intermediate (PubMed:28604695, PubMed:29533658). This is followed by in trans condensation of the Anth-NmPhe dipeptide with Anth bound to the T domain of benY by the C2 domain of benZ to form the linear tripeptide Anth-NmPhe-Anth (PubMed:28604695, PubMed:29533658). Cyclization and release of the tripeptide is then catalyzed by the C-terminal C domain of benY and the resulting 11-member macrocyclic intermediate is expected to spontaneously collapse to form the benzodiazepine core (PubMed:28604695, PubMed:29533658). Benzomalvin A is in conformational equilibrium with its atropisomer, benzomalvin D (PubMed:28604695, PubMed:29533658).
  Evidence for the pathway: experimental (PMID:28604695, PMID:29533658)
Member: O-methyltransferase pgmB, gene pgmB, UniProt A0A1W5SMT6, EC 2.1.1.-
  Function: O-methyltransferase; part of the gene cluster that mediates the biosynthesis of pleosporalin A, ascomycone A, as well as a third cryptic naphthoquinone derived pigment, all responsible for the coloration of conidia (PubMed:28471414, PubMed:35351612). Specifically methylates position C-6 of the pgmA product 3-acetonyl-1,6,8-trihydroxy-2-naphthaldehyde to yield fusarubinaldehyde (PubMed:35351612). The pathway begins with the biosynthesis of the cyclized heptaketide 3-acetonyl-1,6,8-trihydroxy-2-naphthaldehyde by the NR-PKS pgmA. The C-6 hydroxyl group is further methylated by the O-methyltransferase pgmB to yield fusarubinaldehyde which is in turn oxidized by the cytochrome P450 monooxygenase pgmC at C-9. The C-1 hydroxyl group is then methylated spontaneously. Although pgmE, pgmD and pgmH are essential for the production of pleosporalin A, it is not the case for the 2 other final products and it remains difficult to assign a specific function to each enzyme. PgmF and pgmG seem not to be involved in pigment biosynthesis although they were regulated by the cluster-specific transcription factor pgmR (Probable) (PubMed:35351612).
  Evidence for the pathway: experimental (PMID:35351612)
Member: Short chain dehydrogenase pgmD, gene pgmD, UniProt A0A1W5SR39, EC 1.1.1.-
  Function: Short chain dehydrogenase; part of the gene cluster that mediates the biosynthesis of pleosporalin A, ascomycone A, as well as a third cryptic naphthoquinone derived pigment, all responsible for the coloration of conidia (PubMed:28471414, PubMed:35351612). Essential for the production of pleosporalin A, but not the 2 other final products (PubMed:35351612). The pathway begins with the biosynthesis of the cyclized heptaketide 3-acetonyl-1,6,8-trihydroxy-2-naphthaldehyde by the NR-PKS pgmA. The C-6 hydroxyl group is further methylated by the O-methyltransferase pgmB to yield fusarubinaldehyde which is in turn oxidized by the cytochrome P450 monooxygenase pgmC at C-9. The C-1 hydroxyl group is then methylated spontaneously. Although pgmE, pgmD and pgmH are essential for the production of pleosporalin A, it is not the case for the 2 other final products and it remains difficult to assign a specific function to each enzyme. PgmF and pgmG seem not to be involved in pigment biosynthesis although they were regulated by the cluster-specific transcription factor pgmR (Probable) (PubMed:35351612).
  Evidence for the pathway: experimental (PMID:35351612)
Member: Methyltransferase pgmE, gene pgmE, UniProt A0A1W5SKE9, EC 2.1.1.-
  Function: Methyltransferase; part of the gene cluster that mediates the biosynthesis of pleosporalin A, ascomycone A, as well as a third cryptic naphthoquinone derived pigment, all responsible for the coloration of conidia (PubMed:28471414, PubMed:35351612). Essential for the production of pleosporalin A, but not the 2 other final products (PubMed:35351612). The pathway begins with the biosynthesis of the cyclized heptaketide 3-acetonyl-1,6,8-trihydroxy-2-naphthaldehyde by the NR-PKS pgmA. The C-6 hydroxyl group is further methylated by the O-methyltransferase pgmB to yield fusarubinaldehyde which is in turn oxidized by the cytochrome P450 monooxygenase pgmC at C-9. The C-1 hydroxyl group is then methylated spontaneously. Although pgmE, pgmD and pgmH are essential for the production of pleosporalin A, it is not the case for the 2 other final products and it remains difficult to assign a specific function to each enzyme. PgmF and pgmG seem not to be involved in pigment biosynthesis although they were regulated by the cluster-specific transcription factor pgmR (Probable) (PubMed:35351612).
  Evidence for the pathway: experimental (PMID:35351612)
Member: FAD-linked oxidoreductase pgmH, gene pgmH, UniProt A0A5M3Z5R2, EC 1.1.1.-
  Cofactors: FAD
  Function: FAD-linked oxidoreductase; part of the gene cluster that mediates the biosynthesis of pleosporalin A, ascomycone A, as well as a third cryptic naphthoquinone derived pigment, all responsible for the coloration of conidia (PubMed:28471414, PubMed:35351612). Essential for the production of pleosporalin A, but not the 2 other final products (PubMed:35351612). The pathway begins with the biosynthesis of the cyclized heptaketide 3-acetonyl-1,6,8-trihydroxy-2-naphthaldehyde by the NR-PKS pgmA. The C-6 hydroxyl group is further methylated by the O-methyltransferase pgmB to yield fusarubinaldehyde which is in turn oxidized by the cytochrome P450 monooxygenase pgmC at C-9. The C-1 hydroxyl group is then methylated spontaneously. Although pgmE, pgmD and pgmH are essential for the production of pleosporalin A, it is not the case for the 2 other final products and it remains difficult to assign a specific function to each enzyme. PgmF and pgmG seem not to be involved in pigment biosynthesis although they were regulated by the cluster-specific transcription factor pgmR (Probable) (PubMed:35351612).
  Evidence for the pathway: experimental (PMID:35351612)
Member: Hybrid PKS-NRPS synthetase pytA, gene pytA, UniProt P9WEZ4, EC 2.3.1.-, 6.3.2.-
  Function: Hybrid PKS-NRPS synthetase; part of the gene cluster that mediates the biosynthesis of pyranterreones, a family of antioxidative compounds (PubMed:32077283). The first step of pyranonigrins biosynthesis is performed by the hybrid PKS-NRPS synthetase pytA that condenses 4 malonyl-CoA units ato the acetyl starter unit by the modular PKS of pytA (PubMed:32077283). The acyl chain is then connected to an L-serine through the amide bond by the modular NRPS of pytA (PubMed:32077283). A tetramic acid is formed and released from the PKS-NRPS pytA to give pyranterreone 5 with the help of the thioesterase pytI (PubMed:32077283). Pyranterreone 5 could be methylated by pytC to afford pyranterreone 6 (Probable). Both pyranterreones 5 and 6 are subsequently oxidized by the FAD-linked oxidoreductase pytB and the cytochrome P450 monooxygenase pytD to form the fused gamma-pyrone core, resulting in pyranterreones 7 and 11, respectively (PubMed:32077283). The hydroxy group at C-8 of pyranterreones 7 and 11 are dehydrated by the aspartyl protease pytH to form a delta-7 double bond to give pyranterreones 3 and 1, 2 accordingly (PubMed:32077283). The exo-methylene of pyranterreone 3 could be reduced into a pendant methyl by reductase pytE to provide pyranterreone 4, also known as cordylactam (Probable). Pyranterreone 4 can be reconverted to pyranterreone 3 through pytB-catalyzed dehydrogenation or further oxidized to pyranterreones 9 and 10 (Probable).
  Evidence for the pathway: experimental (PMID:32077283)
Member: Methyltransferase pytC, gene pytC, UniProt P9WEZ3, EC 2.1.1.-
  Function: Methyltransferase; part of the gene cluster that mediates the biosynthesis of pyranterreones, a family of antioxidative compounds (PubMed:32077283). The first step of pyranonigrins biosynthesis is performed by the hybrid PKS-NRPS synthetase pytA that condenses 4 malonyl-CoA units ato the acetyl starter unit by the modular PKS of pytA (PubMed:32077283). The acyl chain is then connected to an L-serine through the amide bond by the modular NRPS of pytA (PubMed:32077283). A tetramic acid is formed and released from the PKS-NRPS pytA to give pyranterreone 5 with the help of the thioesterase pytI (PubMed:32077283). Pyranterreone 5 could be methylated by pytC to afford pyranterreone 6 (Probable). Both pyranterreones 5 and 6 are subsequently oxidized by the FAD-linked oxidoreductase pytB and the cytochrome P450 monooxygenase pytD to form the fused gamma-pyrone core, resulting in pyranterreones 7 and 11, respectively (PubMed:32077283). The hydroxy group at C-8 of pyranterreones 7 and 11 are dehydrated by the aspartyl protease pytH to form a delta-7 double bond to give pyranterreones 3 and 1, 2 accordingly (PubMed:32077283). The exo-methylene of pyranterreone 3 could be reduced into a pendant methyl by reductase pytE to provide pyranterreone 4, also known as cordylactam (Probable). Pyranterreone 4 can be reconverted to pyranterreone 3 through pytB-catalyzed dehydrogenation or further oxidized to pyranterreones 9 and 10 (Probable).
  Evidence for the pathway: experimental (PMID:32077283)
Member: Reductase pytE, gene pytE, UniProt P9WEZ2, EC 1.-.-.-
  Function: Reductase; part of the gene cluster that mediates the biosynthesis of pyranterreones, a family of antioxidative compounds (PubMed:32077283). The first step of pyranonigrins biosynthesis is performed by the hybrid PKS-NRPS synthetase pytA that condenses 4 malonyl-CoA units ato the acetyl starter unit by the modular PKS of pytA (PubMed:32077283). The acyl chain is then connected to an L-serine through the amide bond by the modular NRPS of pytA (PubMed:32077283). A tetramic acid is formed and released from the PKS-NRPS pytA to give pyranterreone 5 with the help of the thioesterase pytI (PubMed:32077283). Pyranterreone 5 could be methylated by pytC to afford pyranterreone 6 (Probable). Both pyranterreones 5 and 6 are subsequently oxidized by the FAD-linked oxidoreductase pytB and the cytochrome P450 monooxygenase pytD to form the fused gamma-pyrone core, resulting in pyranterreones 7 and 11, respectively (PubMed:32077283). The hydroxy group at C-8 of pyranterreones 7 and 11 are dehydrated by the aspartyl protease pytH to form a delta-7 double bond to give pyranterreones 3 and 1, 2 accordingly (PubMed:32077283). The exo-methylene of pyranterreone 3 could be reduced into a pendant methyl by reductase pytE to provide pyranterreone 4, also known as cordylactam (Probable). Pyranterreone 4 can be reconverted to pyranterreone 3 through pytB-catalyzed dehydrogenation or further oxidized to pyranterreones 9 and 10 (Probable).
  Evidence for the pathway: experimental (PMID:32077283)
Member: Thioesterase pytI, gene pytI, UniProt P9WEZ1, EC 3.1.-.-
  Location: Membrane; Multi-pass membrane protein
  Function: Thioesterase; part of the gene cluster that mediates the biosynthesis of pyranterreones, a family of antioxidative compounds (PubMed:32077283). The first step of pyranonigrins biosynthesis is performed by the hybrid PKS-NRPS synthetase pytA that condenses 4 malonyl-CoA units ato the acetyl starter unit by the modular PKS of pytA (PubMed:32077283). The acyl chain is then connected to an L-serine through the amide bond by the modular NRPS of pytA (PubMed:32077283). A tetramic acid is formed and released from the PKS-NRPS pytA to give pyranterreone 5 with the help of the thioesterase pytI (PubMed:32077283). Pyranterreone 5 could be methylated by pytC to afford pyranterreone 6 (Probable). Both pyranterreones 5 and 6 are subsequently oxidized by the FAD-linked oxidoreductase pytB and the cytochrome P450 monooxygenase pytD to form the fused gamma-pyrone core, resulting in pyranterreones 7 and 11, respectively (PubMed:32077283). The hydroxy group at C-8 of pyranterreones 7 and 11 are dehydrated by the aspartyl protease pytH to form a delta-7 double bond to give pyranterreones 3 and 1, 2 accordingly (PubMed:32077283). The exo-methylene of pyranterreone 3 could be reduced into a pendant methyl by reductase pytE to provide pyranterreone 4, also known as cordylactam (Probable). Pyranterreone 4 can be reconverted to pyranterreone 3 through pytB-catalyzed dehydrogenation or further oxidized to pyranterreones 9 and 10 (Probable).
  Evidence for the pathway: experimental (PMID:32077283)
Member: Highly reducing polyketide synthase valA, gene valA, UniProt P9WEV0, EC 2.3.1.-
  Function: Highly reducing polyketide synthase; part of the gene cluster that mediates the biosynthesis of valactamides (PubMed:28604695). The first step of the pathway is performed by the highly reducing polyketide synthase valA that produces the polyketide part of the final products (Probable). An acetyl starter unit is incorporated by the ketosynthase domain of valA, and subsequently 6 malonyl-CoA-derived ketide units are incorporated and fully reduced to their respective alkane forms by the action of the ketoreductase, dehydratase, and enoylreductase domains (except for the penultimate unit, which is reduced only to the alkene) (Probable). The final five ketide units are each proposed to be alpha-methylated by the methyltransferase domain before ketone reduction by the ketoreductase domain (Probable). The C1 domain of the nonribisomal peptide synthetase valB then catalyzes amide bond formation between the heptaketide chain and L-valine (L-Val) attached to the T1 domain (Probable). The C2 domain incorporating L-isoleucine (L-Ile) then carries out chain elongation, which is followed by macrolactonization by the Ct domain to release the final product (Probable).
  Evidence for the pathway: experimental (PMID:28604695)
Member: Nonribisomal peptide synthetase valB, gene valB, UniProt P9WEV1, EC 6.3.1.-
  Function: Nonribisomal peptide synthetase; part of the gene cluster that mediates the biosynthesis of valactamides (PubMed:28604695). The first step of the pathway is performed by the highly reducing polyketide synthase valA that produces the polyketide part of the final products (Probable). An acetyl starter unit is incorporated by the ketosynthase domain of valA, and subsequently 6 malonyl-CoA-derived ketide units are incorporated and fully reduced to their respective alkane forms by the action of the ketoreductase, dehydratase, and enoylreductase domains (except for the penultimate unit, which is reduced only to the alkene) (Probable). The final five ketide units are each proposed to be alpha-methylated by the methyltransferase domain before ketone reduction by the ketoreductase domain (Probable). The C1 domain of the nonribisomal peptide synthetase valB then catalyzes amide bond formation between the heptaketide chain and L-valine (L-Val) attached to the T1 domain (Probable). The C2 domain incorporating L-isoleucine (L-Ile) then carries out chain elongation, which is followed by macrolactonization by the Ct domain to release the final product (Probable).
  Evidence for the pathway: experimental (PMID:28604695)
